Disease: Melorheostosis
KEGG disease H02631
Category: Musculoskeletal disease

Melorheostosis (MEL) is a rare sclerosing hyperostosis characterized by asymmetric bone overgrowth and functional impairment. Recent studies indicate that most cases arise from somatic MAP2K1 mutations although a small number may arise from other genes in related pathways.

Genes
* MAP2K1 (mitogen-activated protein kinase kinase 1)

Pathways
* MAPK signaling pathway (hsa04010)

Networks
* MAPK signaling (nt06526)

Parent group
* Buschke-Ollendorff syndrome

Classification
* Human diseases in ICD-11 classification > 20 Developmental anomalies > Multiple developmental anomalies or syndromes > LD24  Syndromes with skeletal anomalies as a major feature
* Pathway-based classification of diseases > Signal transduction > nt06526  MAPK signaling

Cross-references
* ICD-11: LD24.1Y
* MeSH: D008557
* OMIM: 155950

References
* Kang H et al. Somatic activating mutations in MAP2K1 cause melorheostosis. Nat Commun 9:1390 (2018) doi:10.1038/s41467-018-03720-z
* Wordsworth P and Chan M. Melorheostosis and Osteopoikilosis: A Review of Clinical Features and Pathogenesis. Calcif Tissue Int 104:530-543 (2019) doi:10.1007/s00223-019-00543-y
